# otenzepad
Type: synthetic organic

Targets:
1. M1 receptor [Chrm1] (antagonist; pKi 5.9-6.3; rat; PMID 1325587, 2704370)
2. M1 receptor [CHRM1] (antagonist; pKd 6.2; human; PMID 8759038)
3. M2 receptor [CHRM2] (antagonist; pKi 6.7-7.2; human; PMID 2704370, 9454790)
4. M2 receptor [Chrm2] (antagonist; pKi 4.6-7.3; rat; PMID 2846274, 1325587, 9454790)
5. M3 receptor [CHRM3] (antagonist; pKi 6.1; human; PMID 2704370)
6. M3 receptor [Chrm3] (antagonist; pKi 6.0; rat; PMID 1325587)
7. M4 receptor [CHRM4] (antagonist; pKd 7.0; human; PMID 8759038)
8. M4 receptor [Chrm4] (antagonist; pKi 6.5; rat; PMID 1325587)
9. M5 receptor [Chrm5] (antagonist; pKi 5.7; rat; PMID 1325587)
10. M5 receptor [CHRM5] (antagonist; pKi 5.6; human; PMID 2704370)